Text mining of the figure suggests these Homo sapiens genes: CS, AKT1, BPIFB4, COPD

Caption: Process Diagram. The diagram illustrates the mechanism by which BPIFB4 mediates macrophage polarization through the regulation of the PI3K/AKT1 signaling pathway under CS and LPS stimulation. In the mouse model treated with CS and LPS, BPIFB4 expression is downregulated, leading to the activation of the PI3K/AKT1 signaling pathway, which increases the phosphorylation levels of PI3K and AKT1, resulting in an imbalance of M1/M2 macrophage polarization and exacerbating COPD inflammation. This mechanism highlights the important role of BPIFB4 in regulating M1/M2 balance through the PI3K/AKT1 pathway
Paper: Overexpression of BPIFB4 Alleviates COPD Inflammatory Damage by Inhibiting M1 Macrophage Activation via the PI3K/AKT Pathway. Lexin Xue, et al. Lung. 2025 Jun 16;203(1). PMC12170767, F4
Pathway figure: Process Diagram
